General metabolic profiles of naïve, activated, and memory T-cells
Engineering Chimeric Antigen Receptor T-Cells for Racing in Solid Tumors: Don’t Forget the Fuel. Melita Irving, et al. Front Immunol. 2017;8:267. PMC5376574, F3

General metabolic profiles of naïve, activated, and memory T-cells. (A) Naïve T-cells are quiescent and perform catabolic metabolism to accommodate basic energy requirements. (B) Activated effector T-cells, whereas switch to anabolic metabolism to meet increasing energy demands as well as for biosynthesis to support functionality including proliferation, growth, and cytokine secretion. (C) Memory cells, like naïve cells, are quiescent and perform metabolic catabolism. While naïve and memory T-cells mostly rely on oxidative phosphorylation (shown in orange), activated ones are metabolically rewired to upregulate aerobic glycolysis (shown in red). Activated T-cells also require glutaminolysis (in green) and the pentose phosphate pathway (in navy blue) to support their activities. Memory T-cells rely on fatty acid oxidation (in purple) and they have increased mitochondrial mass and maintain substantial spare respiratory capacity to enable survival and rapid recall to antigen challenge. A brief summary of the major metabolic mechanisms is described in the inlet.
